Relations of Homo sapiens SOD2 in Comparative Toxicogenomics Database, through Pathway Commons (part 2 of 2)
This database curates links between chemicals and genes. Its gene-to-gene pairs are inferred by rule, often only because both genes are linked to the same chemical, so the cited papers may not show a direct effect.

SOD2 is affected by (+)-alpha-viniferin [PMID 16158945]; (+)-catechin [PMID 20206613, 26187476]; (+)-epicatechin-3-O-gallate [PMID 26187476]; (-)-anisomycin [PMID 17341418]; (-)-epigallocatechin 3-gallate [PMID 15764647, 23954321, 25922640, 26187476]; (-)-gambogic acid [PMID 24291039]; (R)-adrenaline [PMID 11163531, 19464573]; (R)-noradrenaline [PMID 23114885]; (S)-colchicine [PMID 22342440]; (S)-naringenin [PMID 19124070, 31254498]; 1,1'-azobis(N,N-dimethylformamide) [PMID 7476933, 8760145]; 1,10-phenanthroline [PMID 20674559]; 1,4-benzoquinone [PMID 32478940]; 1-chloro-2,4-dinitrobenzene [PMID 7476933, 16314067, 20566472]; 17beta-estradiol [PMID 8946564, 12093828, 12816884, 15615701, 16195479, 18191855 and 5 more]; 2,2',4,4'-Tetrabromodiphenyl ether [PMID 26808241, 27589474]; 2,2,2-tetramine [PMID 14513838]; 2,3,2-tetramine [PMID 15388883]; 2,3,7,8-tetrachlorodibenzodioxine [PMID 8946564, 15313166, 16039398, 23152189, 32109520, 34747641]; 2,3-bis(4-hydroxyphenyl)propionitrile [PMID 20962025]; 2,4,6-trinitrotoluene [PMID 27322098]; 2,6-di-tert-butyl-4-methylphenol [PMID 14981915]; 2-(2-amino-3-methoxyphenyl)chromen-4-one [PMID 11028503, 12663507, 14536030, 15179185, 15184045, 15242773 and 16 more]; 2-deoxy-D-glucose [PMID 10328827, 20138251]; 2-palmitoylglycerol [PMID 37199045].
SOD2 is affected by 2-tert-butylhydroquinone [PMID 31423616]; 28-deoxonimbolide [PMID 21381696]; 3',4',7-trihydroxyisoflavone [PMID 22914566]; 3',5'-cyclic AMP; 3,3'-Dichlorobenzidine [PMID 24604609]; 3-chloropropane-1,2-diol [PMID 28070108, 35149085]; 3-hydroxybutyric acid [PMID 16917840]; 3-methyladenine [PMID 23799852, 34302491, 35149085]; 4'-epidoxorubicin [PMID 22914566, 23867903]; 4,4'-diisothiocyano-trans-stilbene-2,2'-disulfonic acid [PMID 14766669]; 4,4'-sulfonyldiphenol [PMID 32023790, 34186270, 35065199]; 4-chlorobiphenyl [PMID 20163859]; 4-hydroxynon-2-enal [PMID 16322078, 17263905, 21187080, 24825450]; 4-hydroxyphenyl retinamide [PMID 17273769]; 5-aminolevulinic acid [PMID 17245620, 20426806, 21138480]; 5-aza-2'-deoxycytidine [PMID 17965603, 18636160, 19294695]; 5-fluorouracil [PMID 10779637, 12414664, 15886469, 15996812, 16168113, 16407826 and 6 more]; 5-methyl-4-oxido-2-pyrazin-4-iumcarboxylic acid [PMID 25352640]; 6-chloro-2,3,4,9-tetrahydro-1H-carbazole-1-carboxamide [PMID 24486147]; 6alpha-methylprednisolone [PMID 19192274]; 7,12-dimethyltetraphene [PMID 22009531]; 7,8-diacetoxy-4-methylcoumarin [PMID 19061872]; 8-Br-cAMP [PMID 16709600]; 9,10-anthraquinone [PMID 26915975]; 9,10-phenanthroquinone [PMID 29108775].
SOD2 is affected by 9-Methoxycamptothecin [PMID 23369935]; AACOCF3 [PMID 11264281]; ABT-737 [PMID 20104024, 30461186]; AICA ribonucleotide [PMID 25065674]; Acetylglucosamine [PMID 18047607]; Aloe emodin [PMID 19928967]; Arsenic [PMID 16835338, 19945496, 21235219, 22434702, 32539644]; Arsenic Trioxide [PMID 11304686, 12148893, 12492118, 12883267, 12975549, 15493360 and 23 more]; Bandrowski's base [PMID 20566472]; Bavachalcone [PMID 25766656]; Beta-Solamarine [PMID 17619073]; Bisphenol B [PMID 34186270]; CD437 [PMID 10766194]; Calcimycin [PMID 25410152]; Calphostin C [PMID 9852137, 12031898, 16091123, 19121332]; Carnitine [PMID 32478940]; Clonidine [PMID 28115640]; Copper [PMID 24690739]; Cryptotanshinone [PMID 26564229]; D-mannitol [PMID 12011046]; DDE [PMID 19545618, 24576310]; Dasatinib [PMID 19398150]; Dehydroascorbate [PMID 20166893]; Dehydroascorbic Acid [PMID 20166893]; Delta(9)-tetrahydrocannabinol [PMID 31730886].
SOD2 is affected by Dendrobine [PMID 36058301]; Diallyl sulfide [PMID 17647244]; Didymin [PMID 27899290]; Dithiothreitol [PMID 7476933, 7491977]; Docetaxel [PMID 33775687]; EC 3.4.21.4 (trypsin) inhibitor [PMID 19481592]; Echimidine [PMID 29458164]; Echinocystic acid [PMID 15863893]; Eicosapentaenoic Acid [PMID 35395232]; Erythropoietin [PMID 28456571]; FREE Fe [PMID 18760346]; Flavonoids analog [PMID 24036141]; Fusaric acid [PMID 30582969]; GW 9662 [PMID 23964924]; Ganoderic acid [PMID 26282491]; Ganoderic acid T [PMID 26282491]; Glucose [PMID 17309078, 20962025, 22314686, 23090186, 23329836, 23494737 and 2 more]; Goe 6976 [PMID 15767308, 18357586, 21705328]; Gold [PMID 25846798]; Grifolin [PMID 15949805]; Heliotrine [PMID 29458164]; Honokiol [PMID 15802533, 25106108]; Hydrogen [PMID 26271894]; Iron [PMID 18760346]; L-ascorbic acid [PMID 10942521, 19932582, 23114885, 23711929, 31610155].
SOD2 is affected by L-cystathionine [PMID 31885769]; L-cysteine [PMID 9741582]; L-methionine [PMID 22138271]; LY294002 [PMID 12438947, 15308628, 17341418, 26577515, 26686574]; Lactic Acid [PMID 30851411]; Magnolol [PMID 31714653]; Manganese [PMID 17040939, 17175027, 18317567, 19093460, 21169227, 21671088 and 2 more]; N(alpha)-methyl-L-tryptophan [PMID 31054353]; N,N,N',N'-tetrakis(2-pyridylmethyl)ethylenediamine [PMID 17169355]; N-(1,3-benzodioxol-5-ylmethyl)-2,6-dichlorobenzamide [PMID 25263579]; N-(p-amylcinnamoyl)anthranilic acid [PMID 35395232]; N-Acetyl-S-(1,2-dichlorovinyl)-cysteine [PMID 16844155]; N-[2-(4-bromocinnamylamino)ethyl]isoquinoline-5-sulfonamide [PMID 16361081, 17222050, 20685861]; N-acetyl-L-cysteine [PMID 7476933, 7491977, 8760145, 9535218, 9741582, 11264281 and 29 more]; N-acetylsphingosine [PMID 9535218, 10428046]; N-benzyloxycarbonyl-L-leucyl-L-leucyl-L-leucinal [PMID 12161520]; N-ethylmaleimide [PMID 7476933]; N-formyl-L-methionyl-L-leucyl-L-phenylalanine [PMID 20130848]; N-methyl-4-phenylpyridinium [PMID 10737593, 18037221, 24399507, 24875324, 25073091, 25868679 and 6 more]; N-methyl-N'-nitro-N-nitrosoguanidine [PMID 15589979, 16019050]; N-tosyl-L-phenylalanyl chloromethyl ketone [PMID 7476933]; NORCANTHARIDIN [PMID 20040369, 21266192]; NS-398 [PMID 12031898, 12414664, 18848576]; Nicotine [PMID 12421819, 18676776]; Nutlin-3 [PMID 20850924].
SOD2 is affected by Obacunone [PMID 21333732]; Parthenin [PMID 25196075]; Pendulone [PMID 35288263]; Pentoxifylline [PMID 20804743]; PhIP [PMID 20702593]; Platinum [PMID 25846798]; Pramanicin [PMID 23441183]; Pyridostigmine bromide [PMID 31175926]; Resveratrol [PMID 10942521, 11406544, 11709203, 15615701, 15698585, 15763656 and 54 more]; Riluzole [PMID 19528481]; Rosiglitazone [PMID 17255338, 17506947, 19226370, 19556978, 23964924, 27553674]; Rosmarinic Acid [PMID 31610155]; S-(1,2-dichlorovinyl)-L-cysteine [PMID 29129777, 35811015]; S-allylcysteine [PMID 32141582]; SB 203580 [PMID 17237268, 17341418, 21420390, 22644961, 24465521]; SU6656 [PMID 19133285]; Selenium [PMID 17293063]; Senkirkine [PMID 29458164]; Sesamol [PMID 27270451]; Silver [PMID 23804405, 27387714]; T-2 toxin [PMID 19524637, 29432840, 33508416, 35289972]; Terfenadine [PMID 15288570, 16569656]; Thiocarbamates [PMID 20209498]; Thioctic Acid [PMID 16990509, 27544635]; Thymol [PMID 21640085].
SOD2 is affected by Tiron [PMID 10328827]; Triptolide [PMID 31218727]; Trolox [PMID 11163531, 17341418, 23711929]; U0126 [PMID 10998351, 11511524, 14654170, 15093545, 15331595, 15375559 and 15 more]; Vincristine [PMID 9852137]; Vitamin E [PMID 11163531, 23114885]; Xanthorrhizol [PMID 34664399]; [6]-Shogaol [PMID 36341865]; acetylsalicylic acid [PMID 11034327, 14753751, 16880202, 17644113]; acrolein [PMID 15843039, 17196791, 17320762, 19596284, 24008411, 28482051 and 2 more]; acrylamide [PMID 25858877, 32763439]; acteoside [PMID 21371465]; actinomycin D [PMID 9852137, 12031898, 15683720, 17707539]; adenosine [PMID 11570579, 16469385]; aflatoxin B1 [PMID 30157460, 34089297]; alantolactone [PMID 24252419]; alborixin [PMID 27378626]; aldehyde [PMID 25014914]; all-trans-acitretin [PMID 18624760]; all-trans-retinoic acid [PMID 16249480, 16291826, 16568081, 16829022, 17169568, 18280257 and 3 more]; alpha-hexylcinnamaldehyde [PMID 20566472]; alpha-mangostin [PMID 23954321, 24480042]; alpha-pinene [PMID 32699268]; alternariol [PMID 22542754]; alvocidib [PMID 12170773].
SOD2 is affected by aminoguanidine [PMID 19266598, 19556603]; amiodarone [PMID 23135547, 28526448, 34434487]; amosite asbestos [PMID 8817062, 12540492, 14766669, 16357363]; andrographolide [PMID 19097688]; anethole [PMID 10871845]; anthra[1,9-cd]pyrazol-6(2H)-one [PMID 12832416, 15034932, 17341418, 21138480, 21420390, 22261313]; anthranilic acid [PMID 18393446]; antimycin A [PMID 11264281, 22718889, 35430258]; arachidonic acid [PMID 12031898, 19540902, 19720122]; aristolochic acid A [PMID 33212167]; arsenic acid [PMID 14674888]; arsenite(3-) [PMID 14674888, 32406909]; artenimol [PMID 20361947]; atazanavir sulfate [PMID 32152650]; atenolol [PMID 11163531]; atorvastatin [PMID 15705602, 16470222, 18339080, 29630879, 31423616]; atrazine [PMID 20036412, 23132811, 27114639, 36216167]; azadiradione [PMID 21381696]; azathioprine [PMID 18222062, 19192274]; beclomethasone [PMID 11734450]; bendamustine [PMID 12948851]; benzbromarone [PMID 25108121]; benzene-1,2,4-triol [PMID 23776099]; benzo[a]pyrene [PMID 12101783, 19709761, 21550634, 21632981, 22138271, 22228805 and 4 more]; benzo[e]pyrene [PMID 18586875, 19959636].
SOD2 is affected by beta-naphthoflavone [PMID 32151702, 32858204]; betulinic acid [PMID 26772157, 29454615]; bis(2-chloroethyl) sulfide [PMID 12482751, 16738803, 20226831, 29129815]; bis(2-ethylhexyl) phthalate [PMID 22155658, 30720231]; bisphenol A [PMID 16603574, 20189630, 22576693, 25181051, 25461564, 26512966 and 29 more]; bisphenol F [PMID 29102535, 32023790, 33916708, 34186270, 35065199, 36387888]; bleomycin A2 [PMID 8317554]; bortezomib [PMID 15070698, 15173093, 18005386, 18641367, 20471514, 20850924 and 3 more]; bosentan [PMID 29761207]; brucine [PMID 16443926, 21684292]; bucladesine [PMID 12093828, 20685861]; budesonide [PMID 11734450]; bufalin [PMID 27444971]; buprofezin [PMID 36287832]; bupropion [PMID 21354251]; busulfan; butanal [PMID 26079696]; butein [PMID 35130734]; butylated hydroxyanisole [PMID 14981915, 36007723]; butyric acid [PMID 10656287]; cadmium atom [PMID 20026153, 20153348, 33559965, 34416349, 35301059]; cadmium dichloride [PMID 12160620, 12204541, 15964310, 16264267, 16478757, 16597613 and 20 more]; cadmium molecular entity [PMID 25684395]; cadmium sulfate [PMID 12064557, 14676411]; cajanol [PMID 20638373].
SOD2 is affected by camptothecin [PMID 15958570, 16263807, 30720231, 34635930]; cannabidiol [PMID 34302491]; capsaicin [PMID 19502594, 19699254, 19855437, 20925121, 21859781, 22200406]; carbamazepine [PMID 24752500]; carbonyl cyanide p-trifluoromethoxyphenylhydrazone [PMID 16039398]; carboplatin [PMID 15996812]; carmustine [PMID 19856331]; carnosic acid [PMID 23239002, 24557422, 26577515, 26686574]; carteolol [PMID 37120125]; casticin [PMID 29098808]; catechol [PMID 23776099]; celecoxib [PMID 12824303, 17201140, 17717820, 17761345, 18848576, 20104024]; ceric oxide [PMID 25618551]; cerium trichloride [PMID 28954213]; cerivastatin [PMID 15705602, 16470222]; chenodeoxycholic acid [PMID 14976352, 32152650, 33819548]; chlorobenzene [PMID 19800902]; chloroquine [PMID 23799852]; chlorpyrifos [PMID 24793810]; cholesterol [PMID 35385781]; chromium atom [PMID 19289165]; chromium(6+) [PMID 19556603, 20186739, 24530425, 28077780]; chrysazin [PMID 21126053]; cilostazol [PMID 35920412]; cimetidine [PMID 17273750, 20127008].
SOD2 is affected by cinnamyl alcohol [PMID 20566472]; ciprofloxacin [PMID 11875713, 30273099]; cisplatin [PMID 12565868, 14727531, 16009487, 16803524, 17574045, 17619073 and 19 more]; cladribine [PMID 11672427, 12948851]; clionasterol [PMID 14612938]; cobalt dichloride [PMID 21687937, 23380477]; coenzyme Q10 [PMID 24008411]; colforsin daropate hydrochloride [PMID 12040026, 12093828, 32092105]; colistin [PMID 35378205]; copper(II) oxide [PMID 22077320, 32285662]; copper(II) sulfate [PMID 19549813, 29939281]; cordycepin [PMID 21310227, 21933677]; crocidolite asbestos [PMID 1316905, 8025751, 8118652, 9111221, 9559875, 18687144 and 6 more]; crocin-1 [PMID 32886819]; curcumin [PMID 17671742, 19095035, 19373661, 22316666, 23452621, 27375190 and 2 more]; cycloheximide [PMID 8037686, 9852137, 12925536, 15330761]; cyclophosphamide; cyclosporin A [PMID 15548389, 16443926, 20106845, 20106945, 24244623, 24973091 and 3 more]; cyfluthrin [PMID 31330490]; cytochalasin B [PMID 20166893]; dantrolene [PMID 23022152]; decabromodiphenyl ether [PMID 26206603]; deltamethrin [PMID 21555338, 27553674]; demethoxycurcumin [PMID 33582110]; demethoxyfumitremorgin C [PMID 28359723].
SOD2 is affected by deoxycholic acid [PMID 17644113, 22316666, 32152650, 33819548]; deoxynivalenol [PMID 20702593, 22269384, 35314294, 37120089]; desferrioxamine B [PMID 10464329, 12540492, 14766669, 16927372, 35690295]; dexamethasone [PMID 9038369, 11399061, 11734450, 15574755, 15576458, 19853017 and 1 more]; dexmedetomidine [PMID 18724006]; diallyl disulfide [PMID 14522920, 17647244]; diallyl trisulfide [PMID 22595511, 34995734]; diazinon [PMID 27920530]; dibenziodolium [PMID 10601319, 21705328, 26282491, 33577942]; dibenzoylmethane; diclofenac [PMID 14609740, 16388830, 19022234, 24752500, 25014874, 27313093]; dicrotophos [PMID 28302478]; dieckol [PMID 31291034]; diepoxybutane [PMID 14998682]; diethyl maleate [PMID 7476933]; dihydrosanguinarine [PMID 19346183]; dimethylarsinous acid [PMID 19945496, 30262279]; diosgenin [PMID 35149085]; dioxygen [PMID 12097231, 15583868, 17175027, 18258771, 21382473, 23028566 and 7 more]; disodium selenite [PMID 21215776]; disulfiram [PMID 20566472, 24690739, 32712770]; dithianon [PMID 35395341]; divanadium pentaoxide [PMID 17459161]; djalonensone [PMID 22001388]; donepezil hydrochloride [PMID 20522977].
SOD2 is affected by dorsomorphin [PMID 20673057, 25065674, 25575725]; doxorubicin [PMID 1940584, 7655449, 8317554, 10656287, 10912462, 10959798 and 49 more]; dronedarone [PMID 23135547]; ebselen [PMID 23649643]; eckol [PMID 24700636]; edaravone [PMID 25684395]; ellipticine [PMID 16027529]; enzyme inhibitor [PMID 23301498]; esculetin [PMID 24995577, 26388407]; estrogen [PMID 12816884]; ethylene glycol dimethacrylate [PMID 29107684]; etodolac [PMID 16046235, 16104877]; etoposide [PMID 10759716, 18056177, 18676776]; eugenol [PMID 16101137, 20566472, 21531020, 25455450]; fenpyroximate [PMID 36933581]; ferric oxide [PMID 33554279]; fipronil [PMID 22421270]; fisetin [PMID 28181380]; flame retardant [PMID 26808241]; flavones [PMID 20674374]; flavonols [PMID 28235426]; fluoride salt [PMID 34780879]; fluvastatin [PMID 24964743]; folic acid [PMID 36354958]; formaldehyde [PMID 20347000, 21983654, 23649840].
SOD2 is affected by formononetin [PMID 23867903]; fraxetin [PMID 15904944, 15996779]; fulvestrant [PMID 20962025]; gallic acid [PMID 22387266]; gallocatechin [PMID 26187476]; gamma-tocopherol [PMID 15596715]; gedunin [PMID 21381696]; gemcitabine [PMID 12479703, 15476743, 17159604, 26050647]; geneticin [PMID 15241557]; genistein [PMID 9372618, 10669635, 19497411, 19959636, 20219070, 20673057 and 4 more]; geraniol [PMID 30141137]; gliotoxin [PMID 10653605]; glutathione [PMID 12140745, 16101137, 18594523]; glycochenodeoxycholic acid [PMID 15767249, 16322111, 32152650, 33819548]; glycocholic acid [PMID 22316666, 32152650, 33819548]; glycodeoxycholic acid [PMID 32152650, 33819548]; glycyrrhizinic acid [PMID 35844403]; gold molecular entity [PMID 20209498]; griseofulvin [PMID 23329179]; guggulsterone [PMID 17475222]; helenalin [PMID 16540396]; hexadecanoic acid [PMID 30547786]; homocysteine [PMID 31885769]; hydrocarbon [PMID 34653646]; hydrogen peroxide [PMID 8760145, 9434740, 9535218, 11325355, 14505808, 14753751 and 20 more].
SOD2 is affected by hydrogen sulfide [PMID 26422756]; hydroquinone [PMID 15816534, 20946948, 23776099, 26056850, 32141582]; hydroxytyrosol [PMID 21384152]; ibuprofen [PMID 17070997]; icariin [PMID 25472572]; icariside II [PMID 19289254]; ifosfamide; indirubin-3'-monoxime [PMID 18958680]; indole-3-methanol [PMID 16082211]; indometacin [PMID 11005569, 12031898, 15812552, 16184425, 17341418, 19220725 and 1 more]; irinotecan [PMID 15886469, 22898888]; iron(2+) sulfate (anhydrous) [PMID 27424009]; isoeugenol [PMID 20566472]; isoliquiritigenin [PMID 16158945]; isoniazide [PMID 20433247]; isotretinoin [PMID 20436886]; ivermectin [PMID 32959892]; kahweol [PMID 31306736]; ketamine [PMID 19001360]; lapatinib [PMID 26958860, 37788138]; lead diacetate [PMID 19133285, 22839698, 31610155]; lead(0) [PMID 30738203, 31610155]; leptomycin B [PMID 25922640]; licoricidin [PMID 37013980]; limonin [PMID 31702096].
SOD2 is affected by linalool [PMID 28567457]; linsidomine [PMID 9741582]; lipopolysaccharide [PMID 7564102, 8200984, 8780045, 9755104, 10428046, 10653605 and 19 more]; loliolide [PMID 36707041]; lovastatin [PMID 12933658, 15180944, 15705602]; luteolin [PMID 21601631, 27489195, 32268164]; magnesium oxide [PMID 27920530]; mancozeb [PMID 22824503]; maneb [PMID 22824503]; manganese(II) chloride [PMID 10328827, 17175027, 22154916, 23329836, 27701121]; mangiferin [PMID 37455591]; masoprocol [PMID 8760145, 12031898, 15034932]; mechlorethamine [PMID 16738803, 23649643]; medroxyprogesterone acetate [PMID 11756571, 12093828, 16709600, 20685861]; melatonin [PMID 10942521, 19012662, 19552762, 20130848, 21431366]; meloxicam [PMID 35920412]; menadione [PMID 19082730, 29141199]; mercaptoethanol [PMID 7476933, 7491977]; mercaptopurine [PMID 18222062]; metformin [PMID 16380484]; methamphetamine [PMID 24430743, 25523949]; methotrexate [PMID 19192274, 25575725]; methyl 4alpha-methylergost-8,24(28)-diene-3,11-dion-26-oate [PMID 20557081]; methyl methanesulfonate [PMID 23649840, 26011545]; methylarsonic acid [PMID 24091636].
SOD2 is affected by methylarsonous acid [PMID 18588940]; methylglyoxal [PMID 30447388, 31254498]; methylmercury chloride [PMID 28001369, 29581082, 33301842]; methylmercury compound [PMID 21976372, 23832298, 35396826]; mevalonic acid [PMID 24964743]; microcystin-LR [PMID 33977345, 35905885]; mifepristone [PMID 9038369]; mitomycin C [PMID 16186332, 17094455, 17530733, 29458164]; mitoxantrone [PMID 12948851]; molybdenum atom [PMID 26391003]; mono(2-ethylhexyl) phthalate [PMID 24706461]; morphine [PMID 14871405, 19292871, 20564181]; myo-inositol hexakisphosphate [PMID 12540492, 14766669]; myricetin [PMID 15748703]; myristicin [PMID 29174417]; myxothiazol [PMID 11264281]; nefazodone [PMID 27288927, 32152650]; nevadensin [PMID 34635930]; nickel atom [PMID 20577783, 25583101]; nickel dichloride [PMID 17312168, 21843586, 22648416, 23164661, 23566959]; nickel ferrite [PMID 21382431, 25966046]; nickel sulfate [PMID 16314067, 16780908, 20566472]; nicotinamide [PMID 25472572]; nifedipine [PMID 18327084]; nimesulide [PMID 16969492, 18848576, 22509279].
SOD2 is affected by nitric oxide [PMID 15126337, 19320461]; nitrogen dioxide [PMID 31220783]; nitroprusside [PMID 20674559, 22178905, 22543296]; nitroxoline [PMID 31638783]; obeticholic acid [PMID 27939613]; ochratoxin A [PMID 15056805, 17316727, 19562491]; okadaic acid [PMID 8037686, 19397276, 26732598, 31926150, 35577138]; oleamide [PMID 23747833]; oleic acid [PMID 30547786]; oligomycin [PMID 11264281]; organometallic compound [PMID 18760261, 26391003]; oxidopamine [PMID 19780897, 19781563, 21846476]; oxybuprocaine [PMID 27590991]; ozone [PMID 20417186, 23033980, 28046113, 32699268, 32845096, 34299170]; paclitaxel [PMID 9852137, 14726646, 16168113, 16170024, 18098270]; paracetamol [PMID 12005112, 17562736, 21420995, 25704631, 29067470, 30099449 and 5 more]; paraoxon [PMID 24486155]; paraquat [PMID 8317554, 10644010, 10959798, 11325355, 12826488, 14503839 and 21 more]; patulin [PMID 33577942]; pentachlorophenol [PMID 30590774]; pentanal [PMID 26079696]; pentetic acid [PMID 17169355]; peptidoglycan [PMID 15860229]; perfluorooctane-1-sulfonic acid [PMID 22976841]; perfluorooctanoic acid [PMID 32578922, 36336871].
SOD2 is affected by peroxynitrous acid [PMID 9741582]; phenanthrene [PMID 20238386]; phenethyl isothiocyanate [PMID 16054126]; phenol [PMID 23776099]; phenols [PMID 12031898]; phenylephrine [PMID 31605733]; phenylmercury acetate [PMID 26272509]; phorbol 13-acetate 12-myristate [PMID 7564102, 8037686, 8702551, 9434740, 9756418, 9837861 and 11 more]; phytosphingosine [PMID 17237268]; piroxicam [PMID 19192274]; platycodin D [PMID 20412017]; podophyllotoxin [PMID 21916509, 33722735]; poly(I:C) [PMID 21418039]; poly(amido amine) [PMID 23806026]; poly(vinylpyrrolidone) [PMID 27387714]; polychlorobiphenyl [PMID 21334430]; polyphenol [PMID 24021570]; porphyrins [PMID 26468117]; potassium bromate [PMID 25618551]; potassium iodide [PMID 18588940]; prazosin [PMID 26449523]; prednisolone [PMID 19192274]; procyanidin B2 [PMID 21505870]; prodigiosin [PMID 31077745]; progesterone [PMID 20660070, 23482746].
SOD2 is affected by propanal [PMID 26079696]; pterostilbene [PMID 18852136, 22450950, 22572619, 24361291, 25341683, 26443543]; pyranone [PMID 21296074]; pyrethrins [PMID 27939866]; pyrimethamine [PMID 18593930]; pyrovalerone [PMID 28578026]; pyrroles [PMID 30543781]; pyrrolidine dithiocarbamate [PMID 9434740, 10653605, 12031898, 12198114, 22261313]; quercetin [PMID 15583868, 16158945, 17234771, 18377872, 18852136, 19623560 and 16 more]; quinoline [PMID 18393446]; raloxifene hydrochloride [PMID 19059307]; reactive oxygen species [PMID 8760145, 11264281, 12031898, 18829485, 19464277, 21042727 and 4 more]; ribonucleoside [PMID 16380484]; rofecoxib [PMID 17070997]; rotenone [PMID 15904944, 16917840, 17079513, 21216964, 22447502, 25263579 and 4 more]; rottlerin [PMID 21705328]; rubimaillin [PMID 19716835]; safrole [PMID 21591240]; sanguinarine [PMID 19346183, 22215411]; sappanchalcone [PMID 21963806]; selenic acid [PMID 21215776]; selenocystine [PMID 35863474]; selenomethionine [PMID 21215776]; seliciclib [PMID 16140939]; senecionine [PMID 29458164].
SOD2 is affected by sesquiterpene [PMID 18070620]; sildenafil citrate [PMID 20884855]; silicon dioxide [PMID 1316905, 8063194, 12788471, 21602193, 22300531, 22431001 and 6 more]; silver molecular entity [PMID 21182908, 35385781]; simvastatin [PMID 12438947, 15705602, 16470222]; sirolimus [PMID 19373661, 20138251, 35378205]; sirtinol [PMID 20697895]; sodium arsenite [PMID 19082730, 20006689, 20473585, 20699118, 21396911, 23681673 and 6 more]; sodium aurothiomalate [PMID 19192274]; sodium benzoate [PMID 12540492]; sodium cholate [PMID 22316666]; sodium cyanate [PMID 28400100]; sodium dichromate [PMID 18544562, 19556603, 20298709, 28624442]; sorafenib [PMID 21293487, 25416439]; staurosporine [PMID 14642398, 19352495, 20338155, 29458164, 31730886, 31926150 and 1 more]; stilbenoid [PMID 22293408, 23059970, 25980588]; succimer [PMID 26378955]; sulfasalazine [PMID 16322111]; sulforaphane [PMID 19780897, 26833863]; sulfur dioxide [PMID 31220783]; sulindac [PMID 15190207, 15713900, 18281123]; sulindac sulfide [PMID 12414664]; superoxide [PMID 16179351]; tacrolimus hydrate [PMID 15548389]; tamoxifen [PMID 14990993, 15604281, 19059307, 32530119].
SOD2 is affected by tapentadol [PMID 27317026]; tartrazine [PMID 33819548]; taurocholic acid [PMID 22316666]; taurodeoxycholic acid [PMID 12773247]; temozolomide [PMID 17638900, 24126416]; teriflunomide [PMID 9973483]; tert-butyl hydroperoxide [PMID 15336504, 16636651, 16704919, 17003459, 25522270, 27050144 and 4 more]; tetrathiomolybdate(2-) [PMID 19323979]; thalidomide [PMID 15067094]; thapsigargin [PMID 16018998, 16388830, 20130848, 22378314, 25341683]; thimerosal [PMID 12140745, 16273274]; thiram [PMID 15998240]; thymidine [PMID 11570579]; titanium dioxide [PMID 8063194, 19695317, 20381595, 20541599, 23557971, 27060086 and 4 more]; tolcapone [PMID 28526448]; trans-piceid [PMID 24361291]; triamcinolone [PMID 11734450]; trichostatin A [PMID 19294695, 24973648]; triclosan [PMID 30510588, 33819548]; tris(2-chloroethyl) phosphate [PMID 30090360]; troglitazone [PMID 12732648, 14508522, 19140230, 20860658, 23964924]; trovafloxacin [PMID 24097668]; tunicamycin [PMID 16388830, 22378314]; urethane [PMID 28818685]; ursodeoxycholic acid [PMID 22178905].
SOD2 is affected by valproic acid [PMID 22045034, 23179753, 25745980, 25979313, 27188386, 29154799]; vanadium molecular entity [PMID 26391003]; vandetanib [PMID 23799852]; vincaleukoblastine [PMID 9852137]; volatile organic compound [PMID 32699268]; vorinostat [PMID 15173093, 16153448, 17593366, 18005386, 18025281, 18641367 and 1 more]; xanthohumol [PMID 26297991]; ytterbium [PMID 19632212]; zebularine [PMID 15908783, 17895890, 23320119]; zinc oxide [PMID 25680694, 27544635, 32600046]; zinc protoporphyrin [PMID 17066447, 22839698, 27375190]; zinc pyrithione [PMID 20151177, 21424779]; zinc sulfate [PMID 32712770]; ziram [PMID 22159898, 32712770]; zoledronic acid [PMID 19036117, 24714768].
SOD2 is in a complex with CREB1; CREBBP; G3BP1; HDAC5; KLF2; NFKB1; RELA; SIRT3; SP1.